D-malate degradation

Source: MetaCyc pathway diagram

Identifier: PWY0-1465

Processes:
1. NAD+ + (R)-malate => pyruvate + NADH + CO2
   catalysed by: DmlA
